Pathway figure: Mechanism of AhR mediating lipid peroxidation-ferroptosis via CYP1, SLC7A11/GPX4 axis, or HMOX1 heme metabolism by different ligands in different disease states
Paper: Potential role of AhR in ischemia-reperfusion injury and cancers: Focus on ferroptosis and lipid peroxidation signaling pathways (Review). Zhihong Liao, et al. Int J Mol Med. 2025 Oct;56(4). PMC12339175, F3
Automatic matches of the figure's words to Homo sapiens gene names (unchecked): ARNT, AHR, STAT3, HMOX1, SLC7A11, GPX4

Caption: The mechanism of AhR mediating lipid peroxidation-ferroptosis via CYP1, SLC7A11/GPX4 axis, or HMOX1 heme metabolism by different ligands in different disease states. AhR modulates the expression of diverse target genes across various contexts, consequently influences ferroptosis in distinct disease processes. IS triggers ferroptosis in MC3T3-E1 cells by activating the SLC7A11/GPX4 signaling pathway via AhR. In renal tubular epithelial cells and liver I/R injury, suppression of the AhR signaling pathway mitigates the extent of damage. Under the condition of oxidative stress of intestinal epithelial lymphocytes, inhibition of AhR signaling can alleviate intestinal epithelial lymphocytes ferroptosis by reducing ROS production. Butylphthalide exerts an inhibit effect on neuronal ferroptosis in traumatic brain injury by inhibiting the AhR-CYP1A-ROS axis. AhR, aryl hydrocarbon receptor; SLC7A11, solute carrier family 7 member 11; GPX, glutathione peroxidase; HMOX1, heme oxygenase 1; I/R, ischemia/reperfusion; ROS, reactive oxygen species
